Dihydroorotase (gene PYRC, UniProt Q2GL89, HMDBP12450); also called DHOase

Organism: Anaplasma phagocytophilum str. HZ
EC: 3.5.2.3
Specific function: Catalyzes the reversible cyclization of carbamoyl aspartate to dihydroorotate.
Domains: Amidohydro_1 (PF01979)

Associated metabolites:
Carbamoyl

Pathways:
Biosynthesis of cofactors (map01240); Pyrimidine metabolism (map00240); UMP biosynthesis via de novo pathway

Gene Ontology:
Biological process: 'de novo' UMP biosynthetic process
Molecular function: zinc ion binding; dihydroorotase activity

References:
PMID 16482227